Carbofuran
Rattus norvegicus, Comparative Toxicogenomics Database, MeSH D002235

Carbofuran results in increased expression of mRNA:
- Abhd2, Adam8, Bcat1, Ccl7, Ccr1, Cd14, Ch25h, Crem, Fcgr2b, Fhl1, Fosl1, Hamp, Hspa2, Klhl40, Klhl41, Lmcd1, Myc, Pla2g4a, Plau, Pvr, Reg3b, Rnd1, Serpine1, Spp1, Tgfb2, Tiam1, Timp1, Tubb6, Uck2, Vcan (PMID 20211217)
- Cdkn1a, Gfap, S100b, Smad2, Smad3, Tgfb1 (PMID 28982980)
- Stat3 (PMID 22240977)

Carbofuran results in decreased expression of mRNA:
- Ccnd1, Cnp, Dcx, Mbp, Neurog2, Nrg1, Olig1, Pax6, Smad7, Smurf2, Tubb3 (PMID 28982980)
- Mag, Myrf, Olig2, Pdgfra, Plp1, Vcan (PMID 30471306)
- Nes, Neurod1 (PMID 22240977)

Carbofuran results in decreased expression of protein:
- Bcl2, Cnp, Mag, Mbp, Olig2, Pdgfra, Plp1 (PMID 30471306)
- Ccnd1, Rbfox3, Smad7 (PMID 28982980)
- Dcx, Gfap, Sox2 (PMID 22240977)
- Gria2 (PMID 28725974)

Carbofuran results in increased expression of protein:
- Fabp3, Myl1, Tnni3, Tnnt2 (PMID 19854236)
- Bax, Cdkn1a, Tgfb1 (PMID 28982980)
- S100b (PMID 30471306)

Carbofuran results in decreased activity of protein:
- Ache (PMID 10918524)
- Cat (PMID 22807346)

Carbofuran results in increased phosphorylation of protein:
- Smad2, Smad3 (PMID 28982980)

Carbofuran results in increased secretion of protein:
- Alb (PMID 34264070)

Carbofuran results in decreased expression of protein modified form:
- Casp3 (PMID 22240977)

Carbofuran results in increased expression of protein modified form:
- Casp3 (PMID 28982980)

Carbofuran results in increased activity of protein:
- Gpt (PMID 19778259)

Interactions in context:
- Plant Extracts inhibits the reaction [Carbofuran results in increased secretion of ALB protein] (PMID 34264070)
- Silymarin inhibits the reaction [Carbofuran results in increased secretion of ALB protein] (PMID 34264070)
- 4-(5-benzo(1,3)dioxol-5-yl-4-pyridin-2-yl-1H-imidazol-2-yl)benzamide inhibits the reaction [Carbofuran results in increased expression of BAX protein] (PMID 28982980)
- [Carbaryl co-treated with Propoxur co-treated with Methiocarb co-treated with Methomyl co-treated with formetanate co-treated with oxamyl co-treated with Carbofuran] affects the activity of BCHE protein (PMID 22649187)
- 4-(5-benzo(1,3)dioxol-5-yl-4-pyridin-2-yl-1H-imidazol-2-yl)benzamide inhibits the reaction [Carbofuran results in increased expression of CASP3 protein modified form] (PMID 28982980)
- Plant Extracts inhibits the reaction [Carbofuran results in decreased activity of CAT protein] (PMID 31334637, 31696704, 34264070)
- Silymarin inhibits the reaction [Carbofuran results in decreased activity of CAT protein] (PMID 31334637, 31696704, 34264070)
- Vitamin E inhibits the reaction [Carbofuran results in decreased activity of CAT protein] (PMID 24865641)
- 4-(5-benzo(1,3)dioxol-5-yl-4-pyridin-2-yl-1H-imidazol-2-yl)benzamide inhibits the reaction [Carbofuran results in decreased expression of CCND1 protein] (PMID 28982980)
- 4-(5-benzo(1,3)dioxol-5-yl-4-pyridin-2-yl-1H-imidazol-2-yl)benzamide inhibits the reaction [Carbofuran results in increased expression of CDKN1A protein] (PMID 28982980)
- 4-(5-benzo(1,3)dioxol-5-yl-4-pyridin-2-yl-1H-imidazol-2-yl)benzamide inhibits the reaction [Carbofuran results in decreased expression of DCX protein] (PMID 28982980)
- Plant Extracts inhibits the reaction [Carbofuran results in increased activity of GPT protein] (PMID 31334637, 31696704)
- Silymarin inhibits the reaction [Carbofuran results in increased activity of GPT protein] (PMID 31334637)
- 4-(5-benzo(1,3)dioxol-5-yl-4-pyridin-2-yl-1H-imidazol-2-yl)benzamide inhibits the reaction [Carbofuran results in decreased expression of RBFOX3 protein] (PMID 28982980)
- 4-(5-benzo(1,3)dioxol-5-yl-4-pyridin-2-yl-1H-imidazol-2-yl)benzamide inhibits the reaction [Carbofuran results in increased phosphorylation of SMAD2 protein] (PMID 28982980)
- 4-(5-benzo(1,3)dioxol-5-yl-4-pyridin-2-yl-1H-imidazol-2-yl)benzamide inhibits the reaction [Carbofuran results in increased phosphorylation of SMAD3 protein] (PMID 28982980)

Effects on cell and tissue processes:
- Carbofuran results in increased alkaline phosphatase activity, in Serum (PMID 31334637, 31696704)
- Carbofuran results in increased alkaline phosphatase activity, in Intestines (PMID 19778259)
- Plant Extracts inhibits the reaction [Carbofuran results in increased alkaline phosphatase activity], in Serum (PMID 31334637, 31696704)
- Silymarin inhibits the reaction [Carbofuran results in increased alkaline phosphatase activity], in Serum (PMID 31334637, 31696704)
- Carbofuran results in increased bilirubin transport, in Serum (PMID 34264070)
- [Carbofuran results in increased bilirubin transport] which results in increased abundance of Bilirubin, in Serum (PMID 34264070)
- Plant Extracts inhibits the reaction [Carbofuran results in increased bilirubin transport], in Serum (PMID 34264070)
- Plant Extracts inhibits the reaction [[Carbofuran results in increased bilirubin transport] which results in increased abundance of Bilirubin], in Serum (PMID 34264070)
- Silymarin inhibits the reaction [Carbofuran results in increased bilirubin transport], in Serum (PMID 34264070)
- Silymarin inhibits the reaction [[Carbofuran results in increased bilirubin transport] which results in increased abundance of Bilirubin], in Serum (PMID 34264070)
- Carbofuran results in decreased central nervous system myelination, in Hippocampus (PMID 30471306)
- Carbofuran results in decreased central nervous system myelination, in Hippocampus, Oligodendrocyte Precursor Cells, Cells, Cultured (PMID 30471306)
- 4-(5-benzo(1,3)dioxol-5-yl-4-pyridin-2-yl-1H-imidazol-2-yl)benzamide inhibits the reaction [Carbofuran results in decreased central nervous system neuron differentiation], in Dentate Gyrus, Neural Stem Cells (PMID 28982980)
- 4-(5-benzo(1,3)dioxol-5-yl-4-pyridin-2-yl-1H-imidazol-2-yl)benzamide inhibits the reaction [Carbofuran results in decreased central nervous system neuron differentiation], in Hippocampus, Neural Stem Cells, Spheroids, Cellular (PMID 28982980)
- Carbofuran results in decreased central nervous system neuron differentiation, in Dentate Gyrus, Neural Stem Cells (PMID 28982980)
- Carbofuran results in decreased central nervous system neuron differentiation, in Hippocampus, Neural Stem Cells, Spheroids, Cellular (PMID 28982980)
- SMAD3 protein promotes the reaction [Carbofuran results in decreased central nervous system neuron differentiation], in Hippocampus, Neural Stem Cells, Spheroids, Cellular (PMID 28982980)
- TGFB1 protein promotes the reaction [Carbofuran results in decreased central nervous system neuron differentiation], in Hippocampus, Neural Stem Cells, Spheroids, Cellular (PMID 28982980)
- Carbofuran results in increased detection of oxidative stress, in Brain (PMID 24865641)
- Vitamin E inhibits the reaction [Carbofuran results in increased detection of oxidative stress], in Brain (PMID 24865641)
- Carbofuran results in decreased drinking behavior (PMID 31334637)
- Plant Extracts inhibits the reaction [Carbofuran results in decreased drinking behavior] (PMID 31334637)
- Silymarin inhibits the reaction [Carbofuran results in decreased drinking behavior] (PMID 31334637)
- Carbofuran results in decreased eating behavior (PMID 31334637)
- Plant Extracts inhibits the reaction [Carbofuran results in decreased eating behavior] (PMID 31334637)
- Silymarin inhibits the reaction [Carbofuran results in decreased eating behavior] (PMID 31334637)
- Carbofuran results in increased glucose-6-phosphatase activity, in Intestines (PMID 19778259)
- Carbofuran results in decreased glutathione peroxidase activity, in Liver (PMID 31334637, 31696704)
- Plant Extracts inhibits the reaction [Carbofuran results in decreased glutathione peroxidase activity], in Liver (PMID 31334637, 31696704)
- Silymarin inhibits the reaction [Carbofuran results in decreased glutathione peroxidase activity], in Liver (PMID 31334637, 31696704)
- Carbofuran results in decreased glutathione transferase activity, in Brain (PMID 24865641)
- Vitamin E inhibits the reaction [Carbofuran results in decreased glutathione transferase activity], in Brain (PMID 24865641)
- Carbofuran results in increased lactate dehydrogenase activity, in Serum (PMID 31334637, 31696704)
- Carbofuran results in increased lactate dehydrogenase activity, in Intestines (PMID 19778259)
- Plant Extracts inhibits the reaction [Carbofuran results in increased lactate dehydrogenase activity], in Serum (PMID 31334637, 31696704)
- Silymarin inhibits the reaction [Carbofuran results in increased lactate dehydrogenase activity], in Serum (PMID 31334637, 31696704)
- Carbofuran results in increased L-aspartate:2-oxoglutarate aminotransferase activity, in Serum (PMID 31334637, 31696704)
- Plant Extracts inhibits the reaction [Carbofuran results in increased L-aspartate:2-oxoglutarate aminotransferase activity], in Serum (PMID 31334637, 31696704)
- Silymarin inhibits the reaction [Carbofuran results in increased L-aspartate:2-oxoglutarate aminotransferase activity], in Serum (PMID 31334637, 31696704)
- Carbofuran results in increased lipid catabolic process, in Liver (PMID 31334637, 31696704)
- [Carbofuran results in increased lipid catabolic process] which results in increased abundance of Malondialdehyde, in Liver (PMID 31334637, 31696704)
- Plant Extracts inhibits the reaction [[Carbofuran results in increased lipid catabolic process] which results in increased abundance of Malondialdehyde], in Liver (PMID 31334637, 31696704)
- Silymarin inhibits the reaction [[Carbofuran results in increased lipid catabolic process] which results in increased abundance of Malondialdehyde], in Liver (PMID 31334637, 31696704)
- Carbofuran results in increased lipid oxidation, in Liver (PMID 34264070)
- [Carbofuran results in increased lipid oxidation] which results in increased abundance of Malondialdehyde, in Liver (PMID 34264070)
- Plant Extracts inhibits the reaction [Carbofuran results in increased lipid oxidation], in Liver (PMID 34264070)
- Plant Extracts inhibits the reaction [[Carbofuran results in increased lipid oxidation] which results in increased abundance of Malondialdehyde], in Liver (PMID 34264070)
- Silymarin inhibits the reaction [Carbofuran results in increased lipid oxidation], in Liver (PMID 34264070)
- Silymarin inhibits the reaction [[Carbofuran results in increased lipid oxidation] which results in increased abundance of Malondialdehyde], in Liver (PMID 34264070)
- Carbofuran results in decreased maintenance of cell number, in Erythrocytes (PMID 34264070)
- Plant Extracts inhibits the reaction [Carbofuran results in decreased maintenance of cell number], in Erythrocytes (PMID 34264070)
- Silymarin inhibits the reaction [Carbofuran results in decreased maintenance of cell number], in Erythrocytes (PMID 34264070)
- Carbofuran results in increased monocyte proliferation, in Monocytes (PMID 34264070)
- Silymarin inhibits the reaction [Carbofuran results in increased monocyte proliferation], in Monocytes (PMID 34264070)
- Carbofuran results in increased negative regulation of cell size, in Blood Platelets (PMID 34264070)
- Plant Extracts inhibits the reaction [Carbofuran results in increased negative regulation of cell size], in Blood Platelets (PMID 34264070)
- Silymarin inhibits the reaction [Carbofuran results in increased negative regulation of cell size], in Blood Platelets (PMID 34264070)
- Carbofuran results in increased negative regulation of glutathione peroxidase activity, in Liver (PMID 34264070)
- Plant Extracts inhibits the reaction [Carbofuran results in increased negative regulation of glutathione peroxidase activity], in Liver (PMID 34264070)
- Silymarin inhibits the reaction [Carbofuran results in increased negative regulation of glutathione peroxidase activity], in Liver (PMID 34264070)
- Carbofuran results in increased negative regulation of multicellular organism growth, in Body Regions (PMID 34264070)
- Plant Extracts inhibits the reaction [Carbofuran results in increased negative regulation of multicellular organism growth], in Body Regions (PMID 34264070)
- Silymarin inhibits the reaction [Carbofuran results in increased negative regulation of multicellular organism growth], in Body Regions (PMID 34264070)
- Carbofuran results in increased negative regulation of oligodendrocyte differentiation, in Hippocampus, Oligodendrocyte Precursor Cells (PMID 30471306)
- Carbofuran results in increased negative regulation of oligodendrocyte differentiation, in Hippocampus, Oligodendrocyte Precursor Cells, Cells, Cultured (PMID 30471306)
- Carbofuran results in increased negative regulation of oligodendrocyte progenitor proliferation, in Hippocampus, Oligodendrocyte Precursor Cells (PMID 30471306)
- Carbofuran results in increased negative regulation of oligodendrocyte progenitor proliferation, in Hippocampus, Oligodendrocyte Precursor Cells, Cells, Cultured (PMID 30471306)
- Carbofuran results in increased negative regulation of platelet formation, in Blood Platelets (PMID 34264070)
- Plant Extracts inhibits the reaction [Carbofuran results in increased negative regulation of platelet formation], in Blood Platelets (PMID 34264070)
- Silymarin inhibits the reaction [Carbofuran results in increased negative regulation of platelet formation], in Blood Platelets (PMID 34264070)
- Carbofuran results in increased negative regulation of superoxide dismutase activity, in Liver (PMID 34264070)
- Plant Extracts inhibits the reaction [Carbofuran results in increased negative regulation of superoxide dismutase activity], in Liver (PMID 34264070)
- Silymarin inhibits the reaction [Carbofuran results in increased negative regulation of superoxide dismutase activity], in Liver (PMID 34264070)
- 4-(5-benzo(1,3)dioxol-5-yl-4-pyridin-2-yl-1H-imidazol-2-yl)benzamide inhibits the reaction [Carbofuran results in increased positive regulation of apoptotic process], in Hippocampus (PMID 28982980)
- Carbofuran results in increased positive regulation of apoptotic process, in Hippocampus (PMID 28982980)
- Carbofuran results in increased positive regulation of astrocyte differentiation, in Hippocampus, Astrocytes (PMID 28982980)
- Carbofuran results in increased positive regulation of astrocyte differentiation, in Hippocampus, Oligodendrocyte Precursor Cells, Cells, Cultured (PMID 30471306)
- Carbofuran promotes the reaction [Excitatory Amino Acid Agonists results in increased positive regulation of calcium ion import across plasma membrane], in Cerebral Cortex, Neurons, Cells, Cultured (PMID 28725974)
- 1-naphthylacetylspermine inhibits the reaction [[Carbofuran results in increased susceptibility to Excitatory Amino Acid Agonists] which results in increased positive regulation of cell death], in Cerebral Cortex, Neurons, Cells, Cultured (PMID 28725974)
- [Carbofuran results in increased susceptibility to Excitatory Amino Acid Agonists] which results in increased positive regulation of cell death, in Cerebral Cortex, Neurons, Cells, Cultured (PMID 28725974)
- Carbofuran results in increased positive regulation of cell population proliferation, in Hippocampus, Astrocytes (PMID 28982980)
- Carbofuran results in increased positive regulation of cell size, in Erythrocytes (PMID 34264070)
- Plant Extracts inhibits the reaction [Carbofuran results in increased positive regulation of cell size], in Erythrocytes (PMID 34264070)
- Silymarin inhibits the reaction [Carbofuran results in increased positive regulation of cell size], in Erythrocytes (PMID 34264070)
- Carbofuran results in increased positive regulation of cellular extravasation, in Liver, Leukocytes (PMID 34264070)
- Plant Extracts inhibits the reaction [Carbofuran results in increased positive regulation of cellular extravasation], in Liver, Leukocytes (PMID 34264070)
- Silymarin inhibits the reaction [Carbofuran results in increased positive regulation of cellular extravasation], in Liver, Leukocytes (PMID 34264070)
- Carbofuran results in increased positive regulation of lymphocyte proliferation, in Lymphocytes (PMID 34264070)
- 4-(5-benzo(1,3)dioxol-5-yl-4-pyridin-2-yl-1H-imidazol-2-yl)benzamide inhibits the reaction [Carbofuran results in decreased positive regulation of neuroblast proliferation], in Hippocampus, Neural Stem Cells, Spheroids, Cellular (PMID 28982980)
- 4-(5-benzo(1,3)dioxol-5-yl-4-pyridin-2-yl-1H-imidazol-2-yl)benzamide inhibits the reaction [Carbofuran results in decreased positive regulation of neuroblast proliferation], in Dentate Gyrus, Neural Stem Cells (PMID 28982980)
- Carbofuran results in decreased positive regulation of neuroblast proliferation, in Hippocampus, Neural Stem Cells, Spheroids, Cellular (PMID 28982980)
- Carbofuran results in decreased positive regulation of neuroblast proliferation, in Dentate Gyrus, Neural Stem Cells (PMID 28982980)
- SMAD3 protein promotes the reaction [Carbofuran results in decreased positive regulation of neuroblast proliferation], in Hippocampus, Neural Stem Cells, Spheroids, Cellular (PMID 28982980)
- TGFB1 protein promotes the reaction [Carbofuran results in decreased positive regulation of neuroblast proliferation], in Hippocampus, Neural Stem Cells, Spheroids, Cellular (PMID 28982980)
- Carbofuran results in increased positive regulation of oligodendrocyte apoptotic process, in Hippocampus, Oligodendroglia (PMID 30471306)
- Carbofuran results in decreased positive regulation of oligodendrocyte progenitor proliferation, in Dentate Gyrus, Neural Stem Cells (PMID 28982980)
- Carbofuran results in increased positive regulation of transforming growth factor beta receptor signaling pathway, in Hippocampus (PMID 28982980)
- Carbofuran results in decreased P-type sodium:potassium-exchanging transporter activity, in Brain (PMID 24865641)
- Vitamin E inhibits the reaction [Carbofuran results in decreased P-type sodium:potassium-exchanging transporter activity], in Brain (PMID 24865641)
- Carbofuran results in increased sucrose alpha-glucosidase activity, in Intestines (PMID 19778259)
- Carbofuran results in decreased superoxide dismutase activity, in Brain (PMID 24865641)
- Carbofuran results in decreased superoxide dismutase activity, in Liver (PMID 31334637, 31696704)
- Plant Extracts inhibits the reaction [Carbofuran results in decreased superoxide dismutase activity], in Liver (PMID 31334637, 31696704)
- Silymarin inhibits the reaction [Carbofuran results in decreased superoxide dismutase activity], in Liver (PMID 31696704)
- Vitamin E inhibits the reaction [Carbofuran results in decreased superoxide dismutase activity], in Brain (PMID 24865641)
- Carbofuran results in increased triglyceride biosynthetic process, in Serum (PMID 31334637, 31696704)
- Plant Extracts inhibits the reaction [Carbofuran results in increased triglyceride biosynthetic process], in Serum (PMID 31334637, 31696704)
- Silymarin inhibits the reaction [Carbofuran results in increased triglyceride biosynthetic process], in Serum (PMID 31334637)
- Carbofuran results in decreased triglyceride homeostasis, in Serum (PMID 34264070)
- [Carbofuran results in decreased triglyceride homeostasis] which results in increased abundance of Triglycerides, in Serum (PMID 34264070)
- Plant Extracts inhibits the reaction [Carbofuran results in decreased triglyceride homeostasis], in Serum (PMID 34264070)
- Plant Extracts inhibits the reaction [[Carbofuran results in decreased triglyceride homeostasis] which results in increased abundance of Triglycerides], in Serum (PMID 34264070)
- Silymarin inhibits the reaction [Carbofuran results in decreased triglyceride homeostasis], in Serum (PMID 34264070)
- Silymarin inhibits the reaction [[Carbofuran results in decreased triglyceride homeostasis] which results in increased abundance of Triglycerides], in Serum (PMID 34264070)
